ugt1a7 (ZFIN:ZDB-GENE-080227-6)
GO-CAM causal activity model. Organism: Danio rerio.

Annotated activities:
- ugt1a7 has glucuronosyltransferase activity [PMID 24728488]